Regulon: serC regulon
Organism: Rhizobium etli CFN 42
Source: RegPrecise 3
Regulator type: RNA regulatory element
Size: 2 genes in 1 operons
Method: comparative genomics reconstruction; positions are relative to the first gene's start codon
Biological process: Serine biosynthesis
Regulator family: RF00517
Regulog: serC - Rhizobiales

Regulated operons:
Operon serC-serA
  Element: GCGGCGGGACACCCT... at -53 (score 65.1)
  serC (RHE_CH03455): Phosphoserine aminotransferase (EC 2.6.1.52)
  serA (RHE_CH03454): D-3-phosphoglycerate dehydrogenase (EC 1.1.1.95)
